MNXR116530: homotaurine:2-oxoglutarate aminotransferase

Reaction: 3-aminopropanesulfonic acid + 2-oxoglutarate = 3-oxopropane-1-sulfonate + L-glutamate
Mass and charge balanced.
EC numbers: 2.6.1; 2.6.1.-

The same reaction in each source database:
- MetaCyc RXN-10822: homotaurine + 2-oxoglutarate <=> 3-oxopropane-1-sulfonate + L-glutamate
- ModelSEED rxn21136 (homotaurine:2-oxoglutarate aminotransferase; RXN-10822.c): 2-Oxoglutarate + 3-Aminopropanesulfonate = L-Glutamate + 3-sulfopropaldehyde
